Relations of Homo sapiens IL2RG in NCI Pathway Interaction Database, through Pathway Commons
The pairs below are inferred automatically from reactions and complexes. Any citations are for those, not for the pair itself.

IL2RG catalyses a step that follows the step catalysed by PIP5K1A [PMID 1652056, 7982920, 8052307, 8632828, 9029085, 9307042 and 25 more]; PIP5K1B [PMID 1652056, 7982920, 8052307, 8632828, 9029085, 9307042 and 30 more]; PIP5K1C [PMID 1652056, 7982920, 8052307, 8632828, 9029085, 9307042 and 30 more]; PITPNA [PMID 1652056, 7982920, 8052307, 9029085, 9307042, 9593664 and 24 more].
IL2RG catalyses a step that precedes the step catalysed by CSF2 [PMID 1652056, 7556092, 7982920, 8052307, 8643691, 9029085 and 34 more]; CSF2RA [PMID 1652056, 7556092, 7982920, 8052307, 8643691, 9029085 and 34 more]; CSF2RB [PMID 1652056, 7556092, 7982920, 8052307, 8643691, 9029085 and 34 more]; INPPL1 [PMID 1652056, 7556092, 7982920, 8052307, 8643691, 9029085 and 34 more].